Equation: N-terminal N-formyl-L-methionyl-[peptide] + H2O = N-terminal L-methionyl-[peptide] + formate
Left side:
- N-terminal N-formyl-L-methionyl-[peptide]: GENERIC:10639; reactive part N-formyl-L-methionine residue (CHEBI:49298)
- H2O [water]: CHEBI:15377; formula H2O, charge 0; SMILES O
Right side:
- N-terminal L-methionyl-[peptide]: GENERIC:10640; reactive part N-terminal L-methionine residue (CHEBI:64731)
- formate: CHEBI:15740; formula CHO2, charge -1; SMILES O=C[O-]
Reaction SMILES (left to right): *C(=O)[C@H](CCSC)NC([H])=O.[H]O[H]>>*C(=O)[C@@H]([NH3+])CCSC.[H]C(=O)[O-]
Status: approved, chemically balanced.

- Methylocella silvestris (strain DSM 15510 / CIP 108128 / LMG 27833 / NCIMB 13906 / BL2): def (B8ENG6; by sequence model)
- Microchaete diplosiphon (Fremyella diplosiphon): def (P94601; by sequence model)
- Moorella thermoacetica (strain ATCC 39073 / JCM 9320): def (Q2RK25; by sequence model)
- Mus musculus (Mouse): Pdf (S4R2K0; by similarity)
- Mycobacterium bovis (strain ATCC BAA-935 / AF2122/97): def (Q7U206; by sequence model)
- Mycobacterium bovis (strain BCG / Pasteur 1173P2): def (A1KFQ1; by sequence model)
- Mycobacterium bovis (strain BCG / Tokyo 172 / ATCC 35737 / TMC 1019): def (C1AKA5; by sequence model)
- Mycobacterium leprae (strain Br4923): def (B8ZSF6; by sequence model)
- Mycobacterium leprae (strain TN): def (Q9CBI2; by sequence model)
- Mycobacterium marinum (strain ATCC BAA-535 / M): def (B2HQN4; by sequence model)
- Mycobacterium sp. (strain JLS): def (A3PTZ4; by sequence model)
- Mycobacterium sp. (strain KMS): def (A1UAD9; by sequence model)
- Mycobacterium sp. (strain MCS): def (Q1BEJ4; by sequence model)
- Mycobacterium tuberculosis (strain ATCC 25177 / H37Ra): def (A5TZF5; by sequence model)
- Mycobacterium tuberculosis (strain ATCC 25618 / H37Rv): def (P9WIJ3; by sequence model)
- Mycobacterium tuberculosis (strain CDC 1551 / Oshkosh): def (P9WIJ2; by sequence model)
- Mycobacterium ulcerans (strain Agy99): def (A0PNK2; by sequence model)
- Mycobacteroides abscessus (strain ATCC 19977 / DSM 44196 / CCUG 20993 / CIP 104536 / JCM 13569 / NCTC 13031 / TMC 1543 / L948) (Mycobacterium abscessus): def (B1MIN9; by sequence model)
- Mycolicibacterium gilvum (strain PYR-GCK) (Mycobacterium gilvum (strain PYR-GCK)): def (A4T2T4; by sequence model)
- Mycolicibacterium paratuberculosis (strain ATCC BAA-968 / K-10) (Mycobacterium paratuberculosis): def (Q73T03; by sequence model)
- Mycolicibacterium smegmatis (strain ATCC 700084 / mc(2)155) (Mycobacterium smegmatis): def (A0QQP8; by sequence model)
- Mycolicibacterium vanbaalenii (strain DSM 7251 / JCM 13017 / BCRC 16820 / KCTC 9966 / NRRL B-24157 / PYR-1) (Mycobacterium vanbaalenii): def (A1T320; by sequence model)
- Mycoplasmoides gallisepticum (strain R(low / passage 15 / clone 2)) (Mycoplasma gallisepticum): def (Q7NAK8; by sequence model)
- Mycoplasmoides genitalium (strain ATCC 33530 / DSM 19775 / NCTC 10195 / G37) (Mycoplasma genitalium): def (P47352; by sequence model)
- Mycoplasmoides pneumoniae (strain ATCC 29342 / M129 / Subtype 1) (Mycoplasma pneumoniae): def (P75527; by sequence model)
- Mycoplasmopsis pulmonis (strain UAB CTIP) (Mycoplasma pulmonis): def (Q98PN3; by sequence model)
- Natranaerobius thermophilus (strain ATCC BAA-1301 / DSM 18059 / JW/NM-WN-LF): def (B2A2K1; by sequence model)
- Nautilia profundicola (strain ATCC BAA-1463 / DSM 18972 / AmH): def (B9L6X1; by sequence model)
- Neisseria gonorrhoeae (strain ATCC 700825 / FA 1090): def (Q5F5P6; by sequence model)
- Neisseria meningitidis serogroup A / serotype 4A (strain DSM 15465 / Z2491): def (P63915; by sequence model)
- Neisseria meningitidis serogroup B (strain ATCC BAA-335 / MC58): def (P63916; by sequence model)
- Neisseria meningitidis serogroup C (strain 053442): def (A9M464; by sequence model)
- Neisseria meningitidis serogroup C / serotype 2a (strain ATCC 700532 / DSM 15464 / FAM18): def (A1KRE5; by sequence model)
- Nitrobacter hamburgensis (strain DSM 10229 / NCIMB 13809 / X14): def (Q1QH78; by sequence model)
- Nitrosococcus oceani (strain ATCC 19707 / BCRC 17464 / JCM 30415 / NCIMB 11848 / C-107): def (Q3J6U0; by sequence model)
- Nitrosomonas europaea (strain ATCC 19718 / CIP 103999 / KCTC 2705 / NBRC 14298): def2 (Q82TC8; by sequence model); def1 (Q82TW4; by sequence model)
- Nostoc sp. (strain PCC 7120 / SAG 25.82 / UTEX 2576): def1 (Q8YSK6; by sequence model); def2 (Q8YVH1; by sequence model)
- Novosphingobium aromaticivorans (strain ATCC 700278 / DSM 12444 / CCUG 56034 / CIP 105152 / NBRC 16084 / F199): def (Q2G491; by sequence model)
- Oceanobacillus iheyensis (strain DSM 14371 / CIP 107618 / JCM 11309 / KCTC 3954 / HTE831): def (Q8ER96; by sequence model)
- Opitutus terrae (strain DSM 11246 / JCM 15787 / PB90-1): def (B1ZMD5; by sequence model)
- Orientia tsutsugamushi (strain Boryong) (Rickettsia tsutsugamushi): def (A5CF65; by sequence model)
- Orientia tsutsugamushi (strain Ikeda) (Rickettsia tsutsugamushi): def (B3CTU1; by sequence model)
- Oryza sativa subsp. japonica (Rice): PDF1A (B6RGY0); PDF1B (Q5VNN5)
- Parabacteroides distasonis (strain ATCC 8503 / DSM 20701 / CIP 104284 / JCM 5825 / NCTC 11152): def (A6L9R8; by sequence model)
- Parafrankia sp. (strain EAN1pec): def (A8LE21; by sequence model)
- Parasynechococcus marenigrum (strain WH8102): def (Q7U9D4; by sequence model)
- Pasteurella multocida (strain Pm70): def (P57948; by sequence model)
- Pectobacterium atrosepticum (strain SCRI 1043 / ATCC BAA-672) (Erwinia carotovora subsp. atroseptica): def (Q6D002; by sequence model)
- Pectobacterium carotovorum subsp. carotovorum (strain PC1): def (C6DFR5; by sequence model)
- Pediococcus pentosaceus (strain ATCC 25745 / CCUG 21536 / LMG 10740 / 183-1w): def (Q03F09; by sequence model)
- Pelagibacter ubique (strain HTCC1062): def (Q4FNG1; by sequence model)
- Pelodictyon phaeoclathratiforme (strain DSM 5477 / BU-1): def (B4SBG6; by sequence model)
- Pelotomaculum thermopropionicum (strain DSM 13744 / JCM 10971 / SI): def (A5D1C0; by sequence model)
- Phenylobacterium zucineum (strain HLK1): def (B4RDT8; by sequence model)
- Phocaeicola vulgatus (strain ATCC 8482 / DSM 1447 / JCM 5826 / CCUG 4940 / NBRC 14291 / NCTC 11154) (Bacteroides vulgatus): def (A6L7J9; by sequence model)
- Photorhabdus laumondii subsp. laumondii (strain DSM 15139 / CIP 105565 / TT01) (Photorhabdus luminescens subsp. laumondii): def (Q7MYI2; by sequence model)
- Picosynechococcus sp. (strain ATCC 27264 / PCC 7002 / PR-6) (Agmenellum quadruplicatum): def (B1XJP0; by sequence model)
- Polynucleobacter necessarius subsp. necessarius (strain STIR1): def (B1XSN2; by sequence model)
- Porphyromonas gingivalis (strain ATCC 33277 / DSM 20709 / CIP 103683 / JCM 12257 / NCTC 11834 / 2561): def (B2RMJ1; by sequence model)
- Porphyromonas gingivalis (strain ATCC BAA-308 / W83): def (Q7MT07; by sequence model)
- Prochlorococcus marinus (strain AS9601): def (A2BNK7; by sequence model)
- Prochlorococcus marinus (strain MIT 9312): def (Q31DB4; by sequence model)
- Prochlorococcus marinus (strain MIT 9313): def2 (Q7V5F9; by sequence model); def1 (Q7V8G6; by sequence model)
- Prochlorococcus marinus (strain MIT 9515): def (A2BU25; by sequence model)
- Prochlorococcus marinus (strain NATL1A): def (A2BZN6; by sequence model)
- Prochlorococcus marinus (strain NATL2A): def (Q46HV9; by sequence model)
- Prochlorococcus marinus (strain SARG / CCMP1375 / SS120): def (Q7VED2; by sequence model)
- Prochlorococcus marinus subsp. pastoris (strain CCMP1986 / NIES-2087 / MED4): def (Q7V3K7; by sequence model)
- Prosthecochloris aestuarii (strain DSM 271 / SK 413): def (B4S9B9; by sequence model)
- Pseudoalteromonas translucida (strain TAC 125): def (Q3IDI2; by sequence model)
- Pseudomonas aeruginosa (strain ATCC 15692 / DSM 22644 / CIP 104116 / JCM 14847 / LMG 12228 / 1C / PRS 101 / PAO1): def (Q9I7A8; by sequence model)
- Pseudomonas putida (strain ATCC 47054 / DSM 6125 / CFBP 8728 / NCIMB 11950 / KT2440): def2 (Q88EA7; by sequence model); def1 (Q88RR1; by sequence model)
- Pseudomonas syringae pv. tomato (strain ATCC BAA-871 / DC3000): def2 (Q886I1; by sequence model); def1 (Q88B43; by sequence model)
- Pseudothermotoga lettingae (strain ATCC BAA-301 / DSM 14385 / NBRC 107922 / TMO) (Thermotoga lettingae): def (A8F524; by sequence model)
- Psychrobacter arcticus (strain DSM 17307 / VKM B-2377 / 273-4): def (Q4FVQ4; by sequence model)
- Psychrobacter cryohalolentis (strain ATCC BAA-1226 / DSM 17306 / VKM B-2378 / K5): def (Q1QET1; by sequence model)
- Psychrobacter sp. (strain PRwf-1): def (A5WBG1; by sequence model)
- Ralstonia nicotianae (strain ATCC BAA-1114 / GMI1000) (Ralstonia solanacearum): def2 (Q8XZJ6; by sequence model); def1 (Q8Y3B0; by sequence model)
- Rhizobium meliloti (strain 1021) (Ensifer meliloti) (Sinorhizobium meliloti): def (Q92SH6; by sequence model)
- Rhizorhabdus wittichii (strain DSM 6014 / CCUG 31198 / JCM 15750 / NBRC 105917 / EY 4224 / RW1) (Sphingomonas wittichii): def (A5VDM3; by sequence model)
- Rhodococcus opacus (strain B4): def (C1B0D9; by sequence model)
- Rhodopirellula baltica (strain DSM 10527 / NCIMB 13988 / SH1): def (Q7UHZ5; by sequence model)
- Rhodopseudomonas palustris (strain ATCC BAA-98 / CGA009): def (Q6NC51; by sequence model)
- Rhodopseudomonas palustris (strain BisA53): def (Q07TX0; by sequence model)
- Rhodopseudomonas palustris (strain BisB18): def (Q21B62; by sequence model)
- Rhodopseudomonas palustris (strain BisB5): def (Q13F18; by sequence model)
- Rhodopseudomonas palustris (strain HaA2): def (Q2J2C6; by sequence model)
- Rhodopseudomonas palustris (strain TIE-1): def (B3QCH1; by sequence model)
- Rickettsia akari (strain Hartford): def (A8GMJ8; by sequence model)
- Rickettsia canadensis (strain McKiel): def (A8EXV2; by sequence model)
- Rickettsia conorii (strain ATCC VR-613 / Malish 7): def1 (Q92IZ1; by sequence model); def2 (Q92JI7; by sequence model)
- Rickettsia prowazekii (strain Madrid E): def (Q9ZDV8; by sequence model)
- Rickettsia typhi (strain ATCC VR-144 / Wilmington): def (Q68XG1; by sequence model)
- Roseiflexus castenholzii (strain DSM 13941 / HLO8): def (A7NPM9; by sequence model)
- Roseiflexus sp. (strain RS-1): def (A5US58; by sequence model)
- Saccharophagus degradans (strain 2-40 / ATCC 43961 / DSM 17024): def (Q21PV5; by sequence model)
- Salinibacter ruber (strain DSM 13855 / M31): def (Q2S316; by sequence model)
- Salmonella agona (strain SL483): def (B5F7R3; by sequence model)
- Salmonella arizonae (strain ATCC BAA-731 / CDC346-86 / RSK2980): def (A9MN80; by sequence model)
- Salmonella choleraesuis (strain SC-B67): def (Q57J64; by sequence model)
- Salmonella dublin (strain CT_02021853): def (B5FJI2; by sequence model)
- Salmonella enteritidis PT4 (strain P125109): def (B5R1E3; by sequence model)
- Salmonella gallinarum (strain 287/91 / NCTC 13346): def (B5RH49; by sequence model)
- Salmonella heidelberg (strain SL476): def (B4TJX7; by sequence model)
- Salmonella newport (strain SL254): def (B4SUQ8; by sequence model)
- Salmonella paratyphi A (strain AKU_12601): def (B5BGV3; by sequence model)
- Salmonella paratyphi A (strain ATCC 9150 / SARB42): def (Q5PIT8; by sequence model)
- Salmonella paratyphi B (strain ATCC BAA-1250 / SPB7): def (A9N8B1; by sequence model)
- Salmonella schwarzengrund (strain CVM19633): def (B4TXB0; by sequence model)
- Salmonella typhi: def (Q8Z1W9; by sequence model)
- Salmonella typhimurium (strain LT2 / SGSC1412 / ATCC 700720): def (Q8ZLM7; by sequence model)
- Serratia proteamaculans (strain 568): def (A8GKG5; by sequence model)
- Shewanella oneidensis (strain ATCC 700550 / JCM 31522 / CIP 106686 / LMG 19005 / NCIMB 14063 / MR-1): def3 (Q8EE60; by sequence model); def2 (Q8EHZ2; by sequence model); def1 (Q8EKQ8; by sequence model)
- Shigella boydii serotype 18 (strain CDC 3083-94 / BS512): def (B2U2Q4; by sequence model)
- Shigella boydii serotype 4 (strain Sb227): def (Q31VZ0; by sequence model)
- Shigella dysenteriae serotype 1 (strain Sd197): def (Q32B63; by sequence model)
- Shigella flexneri: def (Q83PZ1; by sequence model)
- Shigella flexneri serotype 5b (strain 8401): def (Q0T016; by sequence model)
- Shigella sonnei (strain Ss046): def (Q3YWX3; by sequence model)
- Shouchella clausii (strain KSM-K16) (Alkalihalobacillus clausii): def (Q5WFA2; by sequence model)
- Sodalis glossinidius (strain morsitans): def (Q2NQQ4; by sequence model)
- Solanum lycopersicum (Tomato) (Lycopersicon esculentum): PDF1A (Q9FUZ0); PDF1B (Q9FV54)
- Staphylococcus aureus: def (P68826; by sequence model)
- Staphylococcus aureus (strain COL): def (Q5HGZ3; by sequence model)
- Staphylococcus aureus (strain MRSA252): def (Q6GHZ4; by sequence model)
- Staphylococcus aureus (strain MSSA476): def (Q6GAC3; by sequence model)
- Staphylococcus aureus (strain MW2): def (Q8NX78; by sequence model)
- Staphylococcus aureus (strain Mu50 / ATCC 700699): def (P68825; by sequence model)
- Staphylococcus aureus (strain N315): def (P99077; by sequence model)
- Staphylococcus epidermidis (strain ATCC 12228 / FDA PCI 1200): def (Q8CPN4; by sequence model)
- Staphylococcus epidermidis (strain ATCC 35984 / DSM 28319 / BCRC 17069 / CCUG 31568 / BM 3577 / RP62A): def (Q5HQ78; by sequence model)
- Stenotrophomonas maltophilia (strain K279a): def (B2FIR4; by sequence model)
- Stenotrophomonas maltophilia (strain R551-3): def (B4SKH7; by sequence model)
- Streptococcus agalactiae serotype III (strain NEM316): def (Q8E378; by sequence model)
- Streptococcus agalactiae serotype Ia (strain ATCC 27591 / A909 / CDC SS700): def (Q3JZ45; by sequence model)
- Streptococcus agalactiae serotype V (strain ATCC BAA-611 / 2603 V/R): def (Q8DXF6; by sequence model)
- Streptococcus equi subsp. equi (strain 4047): def (C0M9E1; by sequence model)
- Streptococcus equi subsp. zooepidemicus (strain H70): def (C0MFA6; by sequence model)
- Streptococcus equi subsp. zooepidemicus (strain MGCS10565): def (B4U576; by sequence model)
- Streptococcus gordonii (strain Challis / ATCC 35105 / BCRC 15272 / CH1 / DL1 / V288): def (A8AV30; by sequence model)
- Streptococcus mutans serotype c (strain ATCC 700610 / UA159): def (Q8DWC2; by sequence model)
- Streptococcus pneumoniae (strain 70585): def (C1C851; by sequence model)
- Streptococcus pneumoniae (strain ATCC 700669 / Spain 23F-1): def (B8ZL02; by sequence model)
- Streptococcus pneumoniae (strain ATCC BAA-255 / R6): def (Q8DP79; by sequence model)
- Streptococcus pneumoniae (strain CGSP14): def (B2IQS1; by sequence model)
- Streptococcus pneumoniae (strain Hungary19A-6): def (B1ICN7; by sequence model)
- Streptococcus pneumoniae (strain JJA): def (C1CF38; by sequence model)
- Streptococcus pneumoniae (strain P1031): def (C1CLF5; by sequence model)
- Streptococcus pneumoniae (strain Taiwan19F-14): def (C1CQR2; by sequence model)
- Streptococcus pneumoniae serotype 19F (strain G54): def (B5E5U9; by sequence model)
- Streptococcus pneumoniae serotype 2 (strain D39 / NCTC 7466): def (Q04JP7; by sequence model)
- Streptococcus pneumoniae serotype 4 (strain ATCC BAA-334 / TIGR4): def (Q9F2F0; by sequence model)
- Streptococcus pyogenes serotype M1: def (P68771; by sequence model)
- Streptococcus pyogenes serotype M12 (strain MGAS2096): def (Q1J9R7; by sequence model)
- Streptococcus pyogenes serotype M12 (strain MGAS9429): def (Q1JJW6; by sequence model)
- Streptococcus pyogenes serotype M18 (strain MGAS8232): def (Q8NZB7; by sequence model)
- Streptococcus pyogenes serotype M2 (strain MGAS10270): def (Q1JEV7; by sequence model)
- Streptococcus pyogenes serotype M28 (strain MGAS6180): def (Q48R93; by sequence model)
- Streptococcus pyogenes serotype M3 (strain ATCC BAA-595 / MGAS315): def (P0DC96; by sequence model)
- Streptococcus pyogenes serotype M3 (strain SSI-1): def (P0DC97; by sequence model)
- Streptococcus pyogenes serotype M4 (strain MGAS10750): def (Q1J4M3; by sequence model)
- Streptococcus pyogenes serotype M49 (strain NZ131): def (B5XIL1; by sequence model)
- Streptococcus pyogenes serotype M5 (strain Manfredo): def (A2RGI0; by sequence model)
- Streptococcus pyogenes serotype M6 (strain ATCC BAA-946 / MGAS10394): def (Q5X9V1; by sequence model)
- Streptococcus suis (strain 05ZYH33): def (A4VXS1; by sequence model)
- Streptococcus suis (strain 98HAH33): def (A4W418; by sequence model)
- Streptococcus thermophilus (strain ATCC BAA-250 / LMG 18311): def (Q5M6B0; by sequence model)
- Streptococcus thermophilus (strain ATCC BAA-491 / LMD-9): def (Q03MP6; by sequence model)
- Streptococcus thermophilus (strain CNRZ 1066): def (Q5M1R9; by sequence model)
- Streptococcus uberis (strain ATCC BAA-854 / 0140J): def (B9DTD6; by sequence model)
- Streptomyces avermitilis (strain ATCC 31267 / DSM 46492 / JCM 5070 / NBRC 14893 / NCIMB 12804 / NRRL 8165 / MA-4680): def3 (Q825U9; by sequence model); def2 (Q826Q0; by sequence model); def1 (Q82IV0; by sequence model)
- Streptomyces coelicolor (strain ATCC BAA-471 / A3(2) / M145): def2 (Q9FCA2; by sequence model); def4 (Q9K4A0; by sequence model); def1 (Q9RD27; by sequence model); def3 (Q9XAQ2; by sequence model)
- Stutzerimonas stutzeri (strain A1501) (Pseudomonas stutzeri): def (A4VFH8; by sequence model)
- Symbiobacterium thermophilum (strain DSM 24528 / JCM 14929 / IAM 14863 / T): def (Q67PR5; by sequence model)
- Synechococcus sp. (strain CC9311): def (Q0I7A5; by sequence model)
- Synechococcus sp. (strain CC9605): def (Q3AHC4; by sequence model)
- Synechococcus sp. (strain CC9902): def (Q3AZU8; by sequence model)
- Synechococcus sp. (strain RCC307): def (A5GQU9; by sequence model)
- Synechocystis sp. (strain ATCC 27184 / PCC 6803 / Kazusa): def (P73441; by sequence model)
- Syntrophobacter fumaroxidans (strain DSM 10017 / MPOB): def (A0LEJ7; by sequence model)
- Syntrophomonas wolfei subsp. wolfei (strain DSM 2245B / Goettingen): def (Q0AXL3; by sequence model)
- Teredinibacter turnerae (strain ATCC 39867 / T7901): def (C5BKQ0; by sequence model)
- Thermoanaerobacter pseudethanolicus (strain ATCC 33223 / 39E) (Clostridium thermohydrosulfuricum): def (B0KA11; by sequence model)
- Thermoanaerobacter sp. (strain X514): def (B0K292; by sequence model)
- Thermodesulfovibrio yellowstonii (strain ATCC 51303 / DSM 11347 / YP87): def (B5YIL7; by sequence model)
- Thermomicrobium roseum (strain ATCC 27502 / DSM 5159 / P-2): def (B9L0C1; by sequence model)
- Thermosynechococcus vestitus (strain NIES-2133 / IAM M-273 / BP-1): def (Q8DIB4; by sequence model)
- Thermotoga maritima (strain ATCC 43589 / DSM 3109 / JCM 10099 / NBRC 100826 / MSB8): def (P96113; by sequence model)
- Thermotoga neapolitana (strain ATCC 49049 / DSM 4359 / NBRC 107923 / NS-E): def (B9K7G9; by sequence model)
- Thermotoga petrophila (strain ATCC BAA-488 / DSM 13995 / JCM 10881 / RKU-1): def (A5ILS1; by sequence model)
- Thermotoga sp. (strain RQ2): def (B1LB14; by sequence model)
- Thermus thermophilus: def (P43522; by sequence model)
- Thermus thermophilus (strain ATCC 27634 / DSM 579 / HB8): def (Q5SLH2; by sequence model)
- Thermus thermophilus (strain ATCC BAA-163 / DSM 7039 / HB27): def (Q72H33; by sequence model)
- Thioalkalivibrio sulfidiphilus (strain HL-EbGR7): def (B8GU11; by sequence model)
- Tolumonas auensis (strain DSM 9187 / NBRC 110442 / TA 4): def (C4L7Y4; by sequence model)
- Treponema pallidum (strain DSM 117211 / Nichols): def (O83738; by sequence model)
- Treponema pallidum subsp. pallidum (strain SS14): def (B2S3Z6; by sequence model)
- Tropheryma whipplei (strain TW08/27) (Whipple's bacillus): def (Q83HQ3; by sequence model)
- Tropheryma whipplei (strain Twist) (Whipple's bacillus): def (Q83GH8; by sequence model)
- Ureaplasma parvum serovar 3 (strain ATCC 27815 / 27 / NCTC 11736): def (B1AJA6; by sequence model)
- Ureaplasma parvum serovar 3 (strain ATCC 700970): def (Q9PQ25; by sequence model)
- Vibrio campbellii (strain ATCC BAA-1116): def (A7N121; by sequence model)
- Vibrio cholerae serotype O1 (strain ATCC 39315 / El Tor Inaba N16961): def2 (Q9KN16; by sequence model); def1 (Q9KVU3; by sequence model)
- Vibrio parahaemolyticus serotype O3:K6 (strain RIMD 2210633): def2 (Q87I22; by sequence model); def1 (Q87KD5; by sequence model)
- Vibrio vulnificus (strain CMCP6): def2 (Q8D5P5; by sequence model); def1 (Q8DDE3; by sequence model)
- Vibrio vulnificus (strain YJ016): def1 (Q7MCQ2; by sequence model); def2 (Q7MGK6; by sequence model)
- Wigglesworthia glossinidia brevipalpis: def (Q8D258; by sequence model)
- Wolbachia pipientis subsp. Culex pipiens (strain wPip): def (B3CMB1; by sequence model)
- Wolbachia pipientis wMel: def (Q73IJ6; by sequence model)
- Wolbachia sp. subsp. Brugia malayi (strain TRS): def (Q5GTG9; by sequence model)
- Wolbachia sp. subsp. Drosophila simulans (strain wRi): def (C0R5A2; by sequence model)
- Wolinella succinogenes (strain ATCC 29543 / DSM 1740 / CCUG 13145 / JCM 31913 / LMG 7466 / NCTC 11488 / FDC 602W) (Vibrio succinogenes): def (Q7M7M2; by sequence model)
- Xanthomonas campestris pv. campestris (strain ATCC 33913 / DSM 3586 / NCPPB 528 / LMG 568 / P 25): def2 (Q8P4F9; by sequence model); def1 (Q8PCN7; by sequence model)
- Xanthomonas citri pv. citri (strain 306): def2 (Q8PG20; by sequence model); def1 (Q8PGV2; by sequence model)
- Xylella fastidiosa (strain 9a5c): def (P63917; by sequence model)
- Xylella fastidiosa (strain M12): def (B0U4M4; by sequence model)
- Xylella fastidiosa (strain M23): def (B2I8S4; by sequence model)
- Xylella fastidiosa (strain Temecula1 / ATCC 700964): def (P63918; by sequence model)
- Yersinia enterocolitica serotype O:8 / biotype 1B (strain NCTC 13174 / 8081): def (A1JRZ1; by sequence model)
- Yersinia pestis: def (Q8ZJ79; by sequence model)
- Yersinia pestis (strain Pestoides F): def (A4TH23; by sequence model)
- Yersinia pestis bv. Antiqua (strain Angola): def (A9R927; by sequence model)
- Yersinia pestis bv. Antiqua (strain Antiqua): def (Q1C2X9; by sequence model)
- Yersinia pestis bv. Antiqua (strain Nepal516): def (Q1CCX6; by sequence model)
- Yersinia pseudotuberculosis serotype I (strain IP32953): def (Q664V4; by sequence model)
- Yersinia pseudotuberculosis serotype IB (strain PB1/+): def (B2K504; by sequence model)
- Yersinia pseudotuberculosis serotype O:1b (strain IP 31758): def (A7FNK2; by sequence model)
- Yersinia pseudotuberculosis serotype O:3 (strain YPIII): def (B1JJH8; by sequence model)
- Zymomonas mobilis subsp. mobilis (strain ATCC 31821 / ZM4 / CP4): def (Q9REQ2; by sequence model)

Literature: PMID:9565550, PMID:846875, PMID:9374869, PMID:17977509

Enzyme classification: EC 3.5.1.88, peptide deformylase
Gene Ontology function: GO:0042586 peptide deformylase activity
Cross-references: EcoCyc 3.5.1.88-RXN; MetaCyc 3.5.1.88-RXN; KEGG R05635
Rhea entry RHEA:24420. (part 2 of 2)
